L-ascorbate biosynthesis IV (animals, D-glucuronate pathway)

Source: MetaCyc pathway diagram

Identifier: PWY3DJ-35471

Processes:
1. UDP-α-D-glucuronate + H2O => D-glucopyranuronate + H+ + UDP
   catalysed by: UDP-glucuronidase
2. D-glucopyranuronate => aldehydo-D-glucuronate
3. NADPH + H+ + aldehydo-D-glucuronate => NADP+ + L-gulonate
   catalysed by: aldo-keto reductase family 1, member A4 (aldehyde reductase) (needs or is activated by 2-deoxy-D-glucose)
4. H+ + L-gulonate => H2O + L-gulono-1,4-lactone
   catalysed by: SMP30
5. L-gulono-1,4-lactone + O2 => hydrogen peroxide + L-xylo-hex-3-ulono-1,4-lactone
   catalysed by: gulonolactone (L-) oxidase; L-gulono-γ-lactone oxidase [endoplasmic reticulum membrane] (needs or is activated by 2-mercaptoethanol [endoplasmic reticulum membrane], L-dithiothreitol [endoplasmic reticulum membrane], FAD [endoplasmic reticulum membrane]) (inhibited by Hg2+ [endoplasmic reticulum membrane], p-chloromercuribenzoate [endoplasmic reticulum membrane])
6. L-xylo-hex-3-ulono-1,4-lactone => L-ascorbate + H+
